glycyltryptophan
Sus scrofa, Comparative Toxicogenomics Database, MeSH C032120

Effects on cell and tissue processes:
- [deoxynivalenol affects regulation of cellular metabolic process] which results in decreased abundance of glycyltryptophan, in Intestinal Mucosa, Cell Line (PMID 35307453)
